# probable FAD-dependent monooxygenase (pqsL, PA4190)

Organism: Pseudomonas aeruginosa PAO1
Location: Cytoplasmic
General function: metabolic process
Specific function: oxidoreductase activity